opn6b (ZFIN:ZDB-GENE-030616-402)
Organism: Danio rerio
Type: Gene Ontology causal activity model

Annotated activities:
- opn6b acts causally upstream of or within phototransduction [PMID 26450929]